Reaction: H2O + Adenylyl-3',5'-guanosine <-> GMP + Adenosine (SABIO-RK)

Lactobacillus acidophilus: phosphodiesterase I (EC 3.1.4.1).
  Adenylyl-3',5'-guanosine + H2O => GMP + Adenosine; rate law Michaelis-Menten; pH 7.9, 37 °C; Km(Adenylyl-3',5'-guanosine) 0.00025 M, Vmax 0.01389 mol s^-1 g^-1, concentration(Adenylyl-3',5'-guanosine) 0 to 0.001 M